SAT1: pathway-derived functional interactions
Reactome functional interaction network. Organism: Homo sapiens.

- SAT1 is acted on by [expression control] PPARG.
- SAT1 is functionally linked, without direction, to [same complex, shared input] ITGA9, ITGB1, TNC.